ModelSEED biochemistry: EC 4.2.1 (part 2 of 6)

582 reactions.

RXN0-5224.d (rxn26146): H+ + H2CO3 <=> H2O + CO2. EC 4.2.1.1; dG'0 0.8 +/- 0.0 kcal/mol (Group contribution); KEGG R00132, R10092; MetaCyc CARBODEHYDRAT-RXN, RXN0-5224; BiGG H2CO3D, HCO3E, HCO3Em, HCO3En; Rhea 10748, 10749, 10750, 10751; also called Carbonic acid hydro-lyase; HCO3 equilibration reaction; HCO3 equilibrium reaction; HCO3equilibrationreaction; obsolete duplicate of rxn00102, rxn27740, rxn27741, rxn30392, rxn37640
carbonate dehydratase (rxn27740): H+ + H2CO3 <=> H2O + CO2. EC 4.2.1.1; dG'0 0.8 +/- 0.0 kcal/mol (Group contribution); KEGG R00132, R10092; MetaCyc CARBODEHYDRAT-RXN, RXN0-5224; BiGG H2CO3D, HCO3E, HCO3Em, HCO3En; Rhea 10748, 10749, 10750, 10751; also called Carbonic acid hydro-lyase; HCO3 equilibration reaction; HCO3 equilibrium reaction; HCO3equilibrationreaction; obsolete duplicate of rxn00102, rxn26146, rxn27741, rxn30392, rxn37640
carbonate dehydratase (rxn27741): H+ + H2CO3 <=> H2O + CO2. EC 4.2.1.1; dG'0 0.8 +/- 0.0 kcal/mol (Group contribution); KEGG R00132, R10092; MetaCyc CARBODEHYDRAT-RXN, RXN0-5224; BiGG H2CO3D, HCO3E, HCO3Em, HCO3En; Rhea 10748, 10749, 10750, 10751; also called Carbonic acid hydro-lyase; HCO3 equilibration reaction; HCO3 equilibrium reaction; HCO3equilibrationreaction; obsolete duplicate of rxn00102, rxn26146, rxn27740, rxn30392, rxn37640
HCO3 equilibrium reaction, nuclear (rxn30392): H2O + CO2 <=> H+ + H2CO3. EC 4.2.1.1; dG'0 -0.8 +/- 0.0 kcal/mol (Group contribution); KEGG R00132, R10092; MetaCyc CARBODEHYDRAT-RXN, RXN0-5224; BiGG H2CO3D, HCO3E, HCO3Em, HCO3En; Rhea 10748, 10749, 10750, 10751; also called Carbonic acid hydro-lyase; HCO3 equilibration reaction; HCO3 equilibrium reaction; HCO3equilibrationreaction; obsolete duplicate of rxn00102, rxn26146, rxn27740, rxn27741, rxn37640
RXN0-5224.w (rxn37640): H+ + H2CO3 <=> H2O + CO2. EC 4.2.1.1; dG'0 0.8 +/- 0.0 kcal/mol (Group contribution); KEGG R00132, R10092; MetaCyc CARBODEHYDRAT-RXN, RXN0-5224; BiGG H2CO3D, HCO3E, HCO3Em, HCO3En; Rhea 10748, 10749, 10750, 10751; also called Carbonic acid hydro-lyase; HCO3 equilibration reaction; HCO3 equilibrium reaction; HCO3equilibrationreaction; obsolete duplicate of rxn00102, rxn26146, rxn27740, rxn27741, rxn30392
(S)-malate hydro-lyase (fumarate-forming) (rxn00799): L-Malate <=> H2O + Fumarate. EC 4.2.1.2; dG'0 0.9 +/- 0.1 kcal/mol (openTECR); KEGG R01082; MetaCyc FUMHYDR-RXN; BiGG FUM, FUM1_1, FUM1_2, FUMm; Rhea 12460, 12461, 12462, 12463; also called (S)-Malate hydro-lyase; (S)-malate hydro-lyase; Fumarate Hydratase; Fumarate hydratase
(S)-malate hydro-lyase (rxn19740): L-Malate <=> H2O + Fumarate. EC 4.2.1.2; dG'0 0.9 +/- 0.1 kcal/mol (openTECR); KEGG R01082; MetaCyc FUMHYDR-RXN; BiGG FUM, FUM1_1, FUM1_2, FUMm; Rhea 12460, 12461, 12462, 12463; also called (S)-malate hydro-lyase (fumarate-forming); Fumarate Hydratase; Fumarate hydratase; L-malate hydro-lyase; obsolete duplicate of rxn00799, rxn33856, rxn33857, rxn33858
Fumarate Hydratase (rxn33856): L-Malate <=> H2O + Fumarate. EC 4.2.1.2; dG'0 0.9 +/- 0.1 kcal/mol (openTECR); KEGG R01082; MetaCyc FUMHYDR-RXN; BiGG FUM, FUM1_1, FUM1_2, FUMm; Rhea 12460, 12461, 12462, 12463; also called (S)-Malate hydro-lyase; (S)-malate hydro-lyase; (S)-malate hydro-lyase (fumarate-forming); L-malate hydro-lyase; obsolete duplicate of rxn00799, rxn19740, rxn33857, rxn33858
Fumarate Hydratase (rxn33857): L-Malate <=> H2O + Fumarate. EC 4.2.1.2; dG'0 0.9 +/- 0.1 kcal/mol (openTECR); KEGG R01082; MetaCyc FUMHYDR-RXN; BiGG FUM, FUM1_1, FUM1_2, FUMm; Rhea 12460, 12461, 12462, 12463; also called (S)-Malate hydro-lyase; (S)-malate hydro-lyase; (S)-malate hydro-lyase (fumarate-forming); L-malate hydro-lyase; obsolete duplicate of rxn00799, rxn19740, rxn33856, rxn33858
Fumarate Hydratase (rxn33858): L-Malate <=> H2O + Fumarate. EC 4.2.1.2; dG'0 0.9 +/- 0.1 kcal/mol (openTECR); KEGG R01082; MetaCyc FUMHYDR-RXN; BiGG FUM, FUM1_1, FUM1_2, FUMm; Rhea 12460, 12461, 12462, 12463; also called (S)-Malate hydro-lyase; (S)-malate hydro-lyase; (S)-malate hydro-lyase (fumarate-forming); L-malate hydro-lyase; obsolete duplicate of rxn00799, rxn19740, rxn33856, rxn33857
citrate hydroxymutase (rxn00973): Citrate <=> Isocitrate. EC 4.2.1.3; dG'0 1.8 +/- 0.4 kcal/mol (openTECR); KEGG R01324; BiGG ACO1, ACONT, ACONTm, YJL200C; also called Aconitate hydratase; aconitase; citrate hydro-lyase
citrate hydro-lyase (cis-aconitate-forming) (rxn00974): Citrate <=> H2O + cis-Aconitate. EC 4.2.1.3, 4.2.1.4; dG'0 1.8 +/- 0.1 kcal/mol (openTECR); KEGG R01325; MetaCyc ACONITATEDEHYDR-RXN, CITRATE-DEHYDRATASE-RXN; BiGG ACONTa; Rhea 10228, 10229, 10230, 10231; also called 2-methylaconitate hydratase; AcnB; AconDHatase; Aconitate hydratase
isocitrate hydro-lyase (cis-aconitate-forming) (rxn01388): Isocitrate <=> H2O + cis-Aconitate. EC 4.2.1.3; dG'0 0.4 +/- 0.1 kcal/mol (openTECR); KEGG R01900; BiGG ACONTb; also called aconitase (half-reaction B, Isocitrate hydro-lyase); aconitase (isocitrate hydro-lyase); aconitate hydratase, putative / citrate hydro-lyase/aconitase, putative; isocitrate hydro-lyase
citrate hydroxymutase (rxn15171): Citrate <=> D-threo-Isocitric acid. EC 4.2.1.3; dG'0 1.8 +/- 0.4 kcal/mol (openTECR); KEGG R01324; MetaCyc RXN-14047; Rhea 10336, 10337, 10338, 10339; also called aconitate hydratase, putative / citrate hydro-lyase/aconitase, putative
citrate hydroxymutase (rxn15172): Citrate <=> D-erythro-Isocitric acid. EC 4.2.1.3; dG'0 1.8 +/- 0.4 kcal/mol (openTECR); KEGG R01324
isocitrate hydro-lyase (cis-aconitate-forming) (rxn15280): D-threo-Isocitric acid <=> H2O + cis-Aconitate. EC 4.2.1.3; dG'0 0.4 +/- 0.1 kcal/mol (openTECR); KEGG R01900; MetaCyc ACONITATEHYDR-RXN; Rhea 22144, 22145, 22146, 22147; also called 2-methylaconitate hydratase; AcnB; AconHydr; aconitase
isocitrate hydro-lyase (cis-aconitate-forming) (rxn15281): D-erythro-Isocitric acid <=> H2O + cis-Aconitate. EC 4.2.1.3; dG'0 0.4 +/- 0.1 kcal/mol (openTECR); KEGG R01900
aconitase (rxn19039): Citrate <=> H2O + cis-Aconitate. EC 4.2.1.3, 4.2.1.4; dG'0 1.8 +/- 0.1 kcal/mol (openTECR); KEGG R01325; MetaCyc ACONITATEDEHYDR-RXN, CITRATE-DEHYDRATASE-RXN; BiGG ACONTa; Rhea 10228, 10229, 10230, 10231; also called 2-methylaconitate hydratase; AcnB; AconDHatase; Aconitate hydratase; obsolete duplicate of rxn00974, rxn30619, rxn31223, rxn33227, rxn33231
aconitase (rxn19040): H2O + cis-Aconitate <=> D-threo-Isocitric acid. EC 4.2.1.3; dG'0 -0.4 +/- 0.1 kcal/mol (openTECR); KEGG R01900; MetaCyc ACONITATEHYDR-RXN; Rhea 22144, 22145, 22146, 22147; also called 2-methylaconitate hydratase; AcnB; AconHydr; aconitate hydratase; obsolete duplicate of rxn15280, rxn30620, rxn31226
Aconitate hydratase, mitochondrial (rxn30082): Citrate <=> Isocitrate. EC 4.2.1.3; dG'0 1.8 +/- 0.4 kcal/mol (openTECR); KEGG R01324; BiGG ACO1, ACONT, ACONTm, YJL200C; also called Aconitate hydratase; aconitase; citrate hydro-lyase; citrate hydroxymutase; obsolete duplicate of rxn00973, rxn34190, rxn35518
AconDHatase (rxn30619): Citrate <=> H2O + cis-Aconitate. EC 4.2.1.3, 4.2.1.4; dG'0 1.8 +/- 0.1 kcal/mol (openTECR); KEGG R01325; MetaCyc ACONITATEDEHYDR-RXN, CITRATE-DEHYDRATASE-RXN; BiGG ACONTa; Rhea 10228, 10229, 10230, 10231; also called 2-methylaconitate hydratase; AcnB; Aconitate hydratase; aconitase; obsolete duplicate of rxn00974, rxn19039, rxn31223, rxn33227, rxn33231
AconHydr (rxn30620): H2O + cis-Aconitate <=> D-threo-Isocitric acid. EC 4.2.1.3; dG'0 -0.4 +/- 0.1 kcal/mol (openTECR); KEGG R01900; MetaCyc ACONITATEHYDR-RXN; Rhea 22144, 22145, 22146, 22147; also called 2-methylaconitate hydratase; AcnB; aconitase; aconitate hydratase; obsolete duplicate of rxn15280, rxn19040, rxn31226
aconitate hydratase, cytoplasmic, putative / citrate hydro-lyase/aconitase, putative (rxn31222): Citrate <=> D-threo-Isocitric acid. EC 4.2.1.3; dG'0 1.8 +/- 0.4 kcal/mol (openTECR); KEGG R01324; MetaCyc RXN-14047; Rhea 10336, 10337, 10338, 10339; also called aconitate hydratase, putative / citrate hydro-lyase/aconitase, putative; citrate hydroxymutase; obsolete duplicate of rxn15171
aconitate hydratase, cytoplasmic, putative / citrate hydro-lyase/aconitase, putative (rxn31223): Citrate <=> H2O + cis-Aconitate. EC 4.2.1.3, 4.2.1.4; dG'0 1.8 +/- 0.1 kcal/mol (openTECR); KEGG R01325; MetaCyc ACONITATEDEHYDR-RXN, CITRATE-DEHYDRATASE-RXN; BiGG ACONTa; Rhea 10228, 10229, 10230, 10231; also called 2-methylaconitate hydratase; AcnB; AconDHatase; Aconitate hydratase; obsolete duplicate of rxn00974, rxn19039, rxn30619, rxn33227, rxn33231
aconitate hydratase, cytoplasmic, putative / citrate hydro-lyase/aconitase, putative (rxn31226): H2O + cis-Aconitate <=> D-threo-Isocitric acid. EC 4.2.1.3; dG'0 -0.4 +/- 0.1 kcal/mol (openTECR); KEGG R01900; MetaCyc ACONITATEHYDR-RXN; Rhea 22144, 22145, 22146, 22147; also called 2-methylaconitate hydratase; AcnB; AconHydr; aconitase; obsolete duplicate of rxn15280, rxn19040, rxn30620
isocitrate hydro-lyase (cis-aconitate-forming) (rxn32587): H2O + cis-Aconitate <=> Isocitrate. EC 4.2.1.3; dG'0 -0.4 +/- 0.1 kcal/mol (openTECR); KEGG R01900; BiGG ACONTb; also called aconitase (half-reaction B, Isocitrate hydro-lyase); aconitase (isocitrate hydro-lyase); aconitate hydratase, putative / citrate hydro-lyase/aconitase, putative; isocitrate hydro-lyase; obsolete duplicate of rxn01388, rxn32588, rxn32589, rxn34304
isocitrate hydro-lyase (cis-aconitate-forming) (rxn32588): H2O + cis-Aconitate <=> Isocitrate. EC 4.2.1.3; dG'0 -0.4 +/- 0.1 kcal/mol (openTECR); KEGG R01900; BiGG ACONTb; also called aconitase (half-reaction B, Isocitrate hydro-lyase); aconitase (isocitrate hydro-lyase); aconitate hydratase, putative / citrate hydro-lyase/aconitase, putative; isocitrate hydro-lyase; obsolete duplicate of rxn01388, rxn32587, rxn32589, rxn34304
isocitrate hydro-lyase (cis-aconitate-forming) (rxn32589): H2O + cis-Aconitate <=> Isocitrate. EC 4.2.1.3; dG'0 -0.4 +/- 0.1 kcal/mol (openTECR); KEGG R01900; BiGG ACONTb; also called aconitase (half-reaction B, Isocitrate hydro-lyase); aconitase (isocitrate hydro-lyase); aconitate hydratase, putative / citrate hydro-lyase/aconitase, putative; isocitrate hydro-lyase; obsolete duplicate of rxn01388, rxn32587, rxn32588, rxn34304
Aconitate hydratase (rxn33227): Citrate <=> H2O + cis-Aconitate. EC 4.2.1.3, 4.2.1.4; dG'0 1.8 +/- 0.1 kcal/mol (openTECR); KEGG R01325; MetaCyc ACONITATEDEHYDR-RXN, CITRATE-DEHYDRATASE-RXN; BiGG ACONTa; Rhea 10228, 10229, 10230, 10231; also called 2-methylaconitate hydratase; AcnB; AconDHatase; aconitase; obsolete duplicate of rxn00974, rxn19039, rxn30619, rxn31223, rxn33231
Aconitate hydratase (rxn33231): Citrate <=> H2O + cis-Aconitate. EC 4.2.1.3, 4.2.1.4; dG'0 1.8 +/- 0.1 kcal/mol (openTECR); KEGG R01325; MetaCyc ACONITATEDEHYDR-RXN, CITRATE-DEHYDRATASE-RXN; BiGG ACONTa; Rhea 10228, 10229, 10230, 10231; also called 2-methylaconitate hydratase; AcnB; AconDHatase; aconitase; obsolete duplicate of rxn00974, rxn19039, rxn30619, rxn31223, rxn33227
Aconitate hydratase, glyoxysome (rxn34190): Citrate <=> Isocitrate. EC 4.2.1.3; dG'0 1.8 +/- 0.4 kcal/mol (openTECR); KEGG R01324; BiGG ACO1, ACONT, ACONTm, YJL200C; also called Aconitate hydratase; aconitase; citrate hydro-lyase; citrate hydroxymutase; obsolete duplicate of rxn00973, rxn30082, rxn35518
aconitate hydratase, cytoplasmic, putative / citrate hydro-lyase/aconitase, putative (rxn34304): H2O + cis-Aconitate <=> Isocitrate. EC 4.2.1.3; dG'0 -0.4 +/- 0.1 kcal/mol (openTECR); KEGG R01900; BiGG ACONTb; also called aconitase (half-reaction B, Isocitrate hydro-lyase); aconitase (isocitrate hydro-lyase); aconitate hydratase, putative / citrate hydro-lyase/aconitase, putative; isocitrate hydro-lyase; obsolete duplicate of rxn01388, rxn32587, rxn32588, rxn32589
Aconitate hydratase, glyoxysome (rxn35518): Citrate <=> Isocitrate. EC 4.2.1.3; dG'0 1.8 +/- 0.4 kcal/mol (openTECR); KEGG R01324; BiGG ACO1, ACONT, ACONTm, YJL200C; also called Aconitate hydratase; aconitase; citrate hydro-lyase; citrate hydroxymutase; obsolete duplicate of rxn00973, rxn30082, rxn34190
D-Arabinonate hydro-lyase (rxn02172): D-Arabinonate => H2O + 2-Dehydro-3-deoxy-D-pentonate. EC 4.2.1.5; dG'0 -9.7 +/- 0.7 kcal/mol (eQuilibrator); KEGG R03032; MetaCyc ARABINONATE-DEHYDRATASE-RXN; Rhea 21836, 21837, 21838, 21839; also called D-arabinonate hydro-lyase (2-dehydro-3-deoxy-D-arabinonate-forming); arabinonate dehydratase
D-arabinonate hydro-lyase (rxn19174): D-Arabinonate => H2O + 2-Dehydro-3-deoxy-D-pentonate. EC 4.2.1.5; dG'0 -9.7 +/- 0.7 kcal/mol (eQuilibrator); KEGG R03032; MetaCyc ARABINONATE-DEHYDRATASE-RXN; Rhea 21836, 21837, 21838, 21839; also called D-arabinonate hydro-lyase (2-dehydro-3-deoxy-D-arabinonate-forming); arabinonate dehydratase; obsolete duplicate of rxn02172
D-Galactonate hydro-lyase (rxn02173): D-Galactonate => H2O + 2-Dehydro-3-deoxy-D-galactonate. EC 4.2.1.6; dG'0 -8.6 +/- 0.3 kcal/mol (eQuilibrator); KEGG R03033; MetaCyc GALACTONDEHYDRAT-RXN; BiGG GALCTND; Rhea 18649, 18650, 18651, 18652; also called D-galactonate dehydrase; D-galactonate dehydratase; D-galactonate hydro-lyase (2-dehydro-3-deoxy-D-galactonate-forming); galactonate dehydratase
unnamed reaction (rxn45881): H2O => D-Galactonate. EC 4.2.1.6; MetaCyc GALACTONDEHYDRAT-RXN; not balanced as written (MI:C:-6/H:-9/O:-6|CI:1)
D-altronate hydro-lyase (2-dehydro-3-deoxy-D-gluconate-forming) (rxn01122): D-Altronate => H2O + 2-keto-3-deoxygluconate. EC 4.2.1.7; KEGG R01540; MetaCyc ALTRODEHYDRAT-RXN; BiGG ALTRH; Rhea 15957, 15958, 15959, 15960; also called D-Altronate hydro-lyase; D-altronate hydro-lyase; altronate dehydratase; altronate hydrolase
D-mannonate hydro-lyase (rxn03885): D-Mannonate => H2O + 2-keto-3-deoxygluconate. EC 4.2.1.8; KEGG R05606; MetaCyc MANNONDEHYDRAT-RXN; BiGG MNNH; Rhea 20097, 20098, 20099, 20100; also called D-mannonate dehydratase; D-mannonate hydro-lyase (2-dehydro-3-deoxy-D-gluconate-forming); D-mannonate hydrolyase; altronate hydrolase
2,3-Dihydroxy-3-methylbutanoate hydro-lyase (rxn00898): 2,3-Dihydroxy-isovalerate => H2O + 3-Methyl-2-oxobutanoate. EC 4.2.1.9; dG'0 -6.8 +/- 0.4 kcal/mol (eQuilibrator); KEGG R01209; Rhea 20936, 20937, 20938, 20939
(R)-2,3-Dihydroxy-3-methylpentanoate hydro-lyase (rxn03437): 2,3-Dihydroxy-3-methylvalerate => H2O + 3MOP. EC 4.2.1.9; dG'0 -6.8 +/- 0.4 kcal/mol (eQuilibrator); KEGG R05070; MetaCyc DIHYDROXYMETVALDEHYDRAT-RXN; BiGG DHAD2, DHAD2m, ILV3_3; Rhea 27694, 27695, 27696, 27697; also called 2,3-Dihydroxy-3-methylvalerate dehydratase; Dihydroxy-acid dehydratase; Dihydroxy-acid dehydratase (2,3-dihydroxy-3-methylpentanoate); dihydroxy-acid dehydratase
dihydroxy-acid dehydratase (2,3-dihydroxy-3-methylpentanoate) (rxn09889): 2,3-Dihydroxy-3-methylvalerate => H2O + (R)-2-Oxo-3-methylpentanoate. EC 4.2.1.9; dG'0 -6.8 +/- 0.4 kcal/mol (eQuilibrator)
(R)-2,3-Dihydroxy-3-methylbutanoate hydro-lyase (rxn15467): (R)-2,3-Dihydroxy-3-methylbutanoate => H2O + 3-Methyl-2-oxobutanoate. EC 4.2.1.9; dG'0 -6.8 +/- 0.4 kcal/mol (eQuilibrator); KEGG R04441; MetaCyc DIHYDROXYISOVALDEHYDRAT-RXN; BiGG DHAD1, DHAD1m; Rhea 24809, 24810, 24811, 24812; also called dihydroxy-acid dehydratase (2,3-dihydroxy-3-methylbutanoate); dihydroxy-acid dehydratase, 3-Methyl-2-oxobutanoate
alpha,beta-dihydroxyisovalerate dehydratase (rxn19544): DIOH-ISOVALERATE => H2O + 3-Methyl-2-oxobutanoate. EC 4.2.1.9; dG'0 -6.8 +/- 0.4 kcal/mol (eQuilibrator); MetaCyc DIHYDROXYISOVALDEHYDRAT-RXN; also called 2,3-dihydroxy-3-methylbutanoate hydro-lyase (3-methyl-2-oxobutanoate-forming); 2,3-dihydroxy-acid hydro-lyase; 2,3-dihydroxyisovalerate dehydratase; DHAD
2,3-Dihydroxy-3-methylvalerate dehydratase (rxn19545): 2,3-Dihydroxy-3-methylvalerate => H2O + 3MOP. EC 4.2.1.9; dG'0 -6.8 +/- 0.4 kcal/mol (eQuilibrator); KEGG R05070; MetaCyc DIHYDROXYMETVALDEHYDRAT-RXN; BiGG DHAD2, DHAD2m, ILV3_3; Rhea 27694, 27695, 27696, 27697; also called (R)-2,3-Dihydroxy-3-methylpentanoate hydro-lyase; Dihydroxy-acid dehydratase; Dihydroxy-acid dehydratase (2,3-dihydroxy-3-methylpentanoate); dihydroxy-acid dehydratase; obsolete duplicate of rxn03437, rxn27818, rxn30145, rxn30658, rxn35528
Dihydroxy-acid dehydratase (rxn27817): DIOH-ISOVALERATE => H2O + 3-Methyl-2-oxobutanoate. EC 4.2.1.9; dG'0 -6.8 +/- 0.4 kcal/mol (eQuilibrator); MetaCyc DIHYDROXYISOVALDEHYDRAT-RXN; also called 2,3-dihydroxy-3-methylbutanoate hydro-lyase (3-methyl-2-oxobutanoate-forming); 2,3-dihydroxy-acid hydro-lyase; 2,3-dihydroxyisovalerate dehydratase; DHAD; obsolete duplicate of rxn19544, rxn30657
Dihydroxy-acid dehydratase (rxn27818): 2,3-Dihydroxy-3-methylvalerate => H2O + 3MOP. EC 4.2.1.9; dG'0 -6.8 +/- 0.4 kcal/mol (eQuilibrator); KEGG R05070; MetaCyc DIHYDROXYMETVALDEHYDRAT-RXN; BiGG DHAD2, DHAD2m, ILV3_3; Rhea 27694, 27695, 27696, 27697; also called (R)-2,3-Dihydroxy-3-methylpentanoate hydro-lyase; 2,3-Dihydroxy-3-methylvalerate dehydratase; Dihydroxy-acid dehydratase (2,3-dihydroxy-3-methylpentanoate); obsolete duplicate of rxn03437, rxn19545, rxn30145, rxn30658, rxn35528
Dihydroxy-acid dehydratase, mitochondrial (rxn30145): 2,3-Dihydroxy-3-methylvalerate => H2O + 3MOP. EC 4.2.1.9; dG'0 -6.8 +/- 0.4 kcal/mol (eQuilibrator); KEGG R05070; MetaCyc DIHYDROXYMETVALDEHYDRAT-RXN; BiGG DHAD2, DHAD2m, ILV3_3; Rhea 27694, 27695, 27696, 27697; also called (R)-2,3-Dihydroxy-3-methylpentanoate hydro-lyase; 2,3-Dihydroxy-3-methylvalerate dehydratase; Dihydroxy-acid dehydratase; Dihydroxy-acid dehydratase (2,3-dihydroxy-3-methylpentanoate); obsolete duplicate of rxn03437, rxn19545, rxn27818, rxn30658, rxn35528
dihydroxy-acid dehydratase (2,3-dihydroxy-3-methylbutanoate), mitochondrial (rxn30367): (R)-2,3-Dihydroxy-3-methylbutanoate => H2O + 3-Methyl-2-oxobutanoate. EC 4.2.1.9; dG'0 -6.8 +/- 0.4 kcal/mol (eQuilibrator); KEGG R04441; MetaCyc DIHYDROXYISOVALDEHYDRAT-RXN; BiGG DHAD1, DHAD1m; Rhea 24809, 24810, 24811, 24812; also called (R)-2,3-Dihydroxy-3-methylbutanoate hydro-lyase; dihydroxy-acid dehydratase (2,3-dihydroxy-3-methylbutanoate); dihydroxy-acid dehydratase, 3-Methyl-2-oxobutanoate; obsolete duplicate of rxn15467, rxn35527
DIHYDROXYISOVALDEHYDRAT-RXN (rxn30657): DIOH-ISOVALERATE => H2O + 3-Methyl-2-oxobutanoate. EC 4.2.1.9; dG'0 -6.8 +/- 0.4 kcal/mol (eQuilibrator); MetaCyc DIHYDROXYISOVALDEHYDRAT-RXN; also called 2,3-dihydroxy-3-methylbutanoate hydro-lyase (3-methyl-2-oxobutanoate-forming); 2,3-dihydroxy-acid hydro-lyase; 2,3-dihydroxyisovalerate dehydratase; DHAD; obsolete duplicate of rxn19544, rxn27817
DIHYDROXYMETVALDEHYDRAT-RXN (rxn30658): 2,3-Dihydroxy-3-methylvalerate => H2O + 3MOP. EC 4.2.1.9; dG'0 -6.8 +/- 0.4 kcal/mol (eQuilibrator); KEGG R05070; MetaCyc DIHYDROXYMETVALDEHYDRAT-RXN; BiGG DHAD2, DHAD2m, ILV3_3; Rhea 27694, 27695, 27696, 27697; also called (R)-2,3-Dihydroxy-3-methylpentanoate hydro-lyase; 2,3-Dihydroxy-3-methylvalerate dehydratase; Dihydroxy-acid dehydratase; Dihydroxy-acid dehydratase (2,3-dihydroxy-3-methylpentanoate); obsolete duplicate of rxn03437, rxn19545, rxn27818, rxn30145, rxn35528
2,3-Dihydroxy-3-methylbutanoate hydro-lyase (rxn32553): 2,3-Dihydroxy-isovalerate => H2O + 3-Methyl-2-oxobutanoate. EC 4.2.1.9; dG'0 -6.8 +/- 0.4 kcal/mol (eQuilibrator); KEGG R01209; Rhea 20936, 20937, 20938, 20939; obsolete duplicate of rxn00898
dihydroxy-acid dehydratase, 3-Methyl-2-oxobutanoate, chloroplast (rxn35527): (R)-2,3-Dihydroxy-3-methylbutanoate => H2O + 3-Methyl-2-oxobutanoate. EC 4.2.1.9; dG'0 -6.8 +/- 0.4 kcal/mol (eQuilibrator); KEGG R04441; MetaCyc DIHYDROXYISOVALDEHYDRAT-RXN; BiGG DHAD1, DHAD1m; Rhea 24809, 24810, 24811, 24812; also called (R)-2,3-Dihydroxy-3-methylbutanoate hydro-lyase; dihydroxy-acid dehydratase (2,3-dihydroxy-3-methylbutanoate); dihydroxy-acid dehydratase, 3-Methyl-2-oxobutanoate; obsolete duplicate of rxn15467, rxn30367
dihydroxy-acid dehydratase, chloroplast (rxn35528): 2,3-Dihydroxy-3-methylvalerate => H2O + 3MOP. EC 4.2.1.9; dG'0 -6.8 +/- 0.4 kcal/mol (eQuilibrator); KEGG R05070; MetaCyc DIHYDROXYMETVALDEHYDRAT-RXN; BiGG DHAD2, DHAD2m, ILV3_3; Rhea 27694, 27695, 27696, 27697; also called (R)-2,3-Dihydroxy-3-methylpentanoate hydro-lyase; 2,3-Dihydroxy-3-methylvalerate dehydratase; Dihydroxy-acid dehydratase; Dihydroxy-acid dehydratase (2,3-dihydroxy-3-methylpentanoate); obsolete duplicate of rxn03437, rxn19545, rxn27818, rxn30145, rxn30658
3-Dehydroquinate hydro-lyase (rxn02213): 5-Dehydroquinate <=> H2O + 3-Dehydroshikimate. EC 4.2.1.10; dG'0 -1.3 +/- 0.5 kcal/mol (openTECR); KEGG R03084; MetaCyc 3-DEHYDROQUINATE-DEHYDRATASE-RXN; BiGG ARO1_2, DHQD, DHQD1, DHQTi; Rhea 21096, 21097, 21098, 21099; also called 3-dehydroquinase; 3-dehydroquinate dehydratase; 3-dehydroquinate dehydratase, irreversible; 3-dehydroquinate hydro-lyase (3-dehydroshikimate-forming)
DHQase (rxn17751): 5-Dehydroquinate <=> H2O + 3-Dehydroshikimate. EC 4.2.1.10; dG'0 -1.3 +/- 0.5 kcal/mol (openTECR); KEGG R03084; MetaCyc 3-DEHYDROQUINATE-DEHYDRATASE-RXN; BiGG ARO1_2, DHQD, DHQD1, DHQTi; Rhea 21096, 21097, 21098, 21099; also called 3-Dehydroquinate hydro-lyase; 3-dehydroquinase; 3-dehydroquinate dehydratase; 3-dehydroquinate dehydratase, irreversible; obsolete duplicate of rxn02213, rxn17752, rxn30580
DHQase (rxn17752): 5-Dehydroquinate <=> H2O + 3-Dehydroshikimate. EC 4.2.1.10; dG'0 -1.3 +/- 0.5 kcal/mol (openTECR); KEGG R03084; MetaCyc 3-DEHYDROQUINATE-DEHYDRATASE-RXN; BiGG ARO1_2, DHQD, DHQD1, DHQTi; Rhea 21096, 21097, 21098, 21099; also called 3-Dehydroquinate hydro-lyase; 3-dehydroquinase; 3-dehydroquinate dehydratase; 3-dehydroquinate dehydratase, irreversible; obsolete duplicate of rxn02213, rxn17751, rxn30580
3-DEHYDROQUINATE-DEHYDRATASE-RXN (rxn30580): 5-Dehydroquinate <=> H2O + 3-Dehydroshikimate. EC 4.2.1.10; dG'0 -1.3 +/- 0.5 kcal/mol (openTECR); KEGG R03084; MetaCyc 3-DEHYDROQUINATE-DEHYDRATASE-RXN; BiGG ARO1_2, DHQD, DHQD1, DHQTi; Rhea 21096, 21097, 21098, 21099; also called 3-Dehydroquinate hydro-lyase; 3-dehydroquinase; 3-dehydroquinate dehydratase; 3-dehydroquinate dehydratase, irreversible; obsolete duplicate of rxn02213, rxn17751, rxn17752
2-phospho-D-glycerate hydro-lyase (phosphoenolpyruvate-forming) (rxn00459): 2-Phospho-D-glycerate <=> H2O + Phosphoenolpyruvate. EC 4.2.1.11; dG'0 -0.8 +/- 0.3 kcal/mol (openTECR); KEGG R00658; MetaCyc 2PGADEHYDRAT-RXN; BiGG ENO, ENO1, ENO2, ERR1_1, ERR1_2, ERR2; Rhea 10164, 10165, 10166, 10167; also called 14-3-2-protein; 2-Phospho-D-glucerate hydro-lyase; 2-Phospho-D-glycerate hydro-lyase; 2-phospho-D-glycerate hydro-lyase
3-Phospho-D-erythronate hydro-lyase (rxn02936): H2O + Phosphoenol-4-deoxy-3-tetrulosonate => H+ + 3-Phospho-D-erythronate. EC 4.2.1.11; KEGG R04206
phosphoenolpyruvate hydratase (rxn17748): 2-Phospho-D-glycerate <=> H2O + Phosphoenolpyruvate. EC 4.2.1.11; dG'0 -0.8 +/- 0.3 kcal/mol (openTECR); KEGG R00658; MetaCyc 2PGADEHYDRAT-RXN; BiGG ENO, ENO1, ENO2, ERR1_1, ERR1_2, ERR2; Rhea 10164, 10165, 10166, 10167; also called 14-3-2-protein; 2-Phospho-D-glucerate hydro-lyase; 2-Phospho-D-glycerate hydro-lyase; 2-phospho-D-glycerate hydro-lyase; obsolete duplicate of rxn00459, rxn30576, rxn33498, rxn35218, rxn37952, rxn37953
2PGADEHYDRAT-RXN (rxn30576): 2-Phospho-D-glycerate <=> H2O + Phosphoenolpyruvate. EC 4.2.1.11; dG'0 -0.8 +/- 0.3 kcal/mol (openTECR); KEGG R00658; MetaCyc 2PGADEHYDRAT-RXN; BiGG ENO, ENO1, ENO2, ERR1_1, ERR1_2, ERR2; Rhea 10164, 10165, 10166, 10167; also called 14-3-2-protein; 2-Phospho-D-glucerate hydro-lyase; 2-Phospho-D-glycerate hydro-lyase; 2-phospho-D-glycerate hydro-lyase; obsolete duplicate of rxn00459, rxn17748, rxn33498, rxn35218, rxn37952, rxn37953
Phosphopyruvate hydratase (rxn33498): 2-Phospho-D-glycerate <=> H2O + Phosphoenolpyruvate. EC 4.2.1.11; dG'0 -0.8 +/- 0.3 kcal/mol (openTECR); KEGG R00658; MetaCyc 2PGADEHYDRAT-RXN; BiGG ENO, ENO1, ENO2, ERR1_1, ERR1_2, ERR2; Rhea 10164, 10165, 10166, 10167; also called 14-3-2-protein; 2-Phospho-D-glucerate hydro-lyase; 2-Phospho-D-glycerate hydro-lyase; 2-phospho-D-glycerate hydro-lyase; obsolete duplicate of rxn00459, rxn17748, rxn30576, rxn35218, rxn37952, rxn37953
Phosphopyruvate hydratase (rxn33849): 2-Phosphoglycerate <=> Phosphoenolpyruvate. EC 4.2.1.11; not balanced as written (CPDFORMERROR)
enolase, mitochondria (rxn35218): 2-Phospho-D-glycerate <=> H2O + Phosphoenolpyruvate. EC 4.2.1.11; dG'0 -0.8 +/- 0.3 kcal/mol (openTECR); KEGG R00658; MetaCyc 2PGADEHYDRAT-RXN; BiGG ENO, ENO1, ENO2, ERR1_1, ERR1_2, ERR2; Rhea 10164, 10165, 10166, 10167; also called 14-3-2-protein; 2-Phospho-D-glucerate hydro-lyase; 2-Phospho-D-glycerate hydro-lyase; 2-phospho-D-glycerate hydro-lyase; obsolete duplicate of rxn00459, rxn17748, rxn30576, rxn33498, rxn37952, rxn37953
2PGADEHYDRAT-RXN.e (rxn37952): 2-Phospho-D-glycerate <=> H2O + Phosphoenolpyruvate. EC 4.2.1.11; dG'0 -0.8 +/- 0.3 kcal/mol (openTECR); KEGG R00658; MetaCyc 2PGADEHYDRAT-RXN; BiGG ENO, ENO1, ENO2, ERR1_1, ERR1_2, ERR2; Rhea 10164, 10165, 10166, 10167; also called 14-3-2-protein; 2-Phospho-D-glucerate hydro-lyase; 2-Phospho-D-glycerate hydro-lyase; 2-phospho-D-glycerate hydro-lyase; obsolete duplicate of rxn00459, rxn17748, rxn30576, rxn33498, rxn35218, rxn37953
2PGADEHYDRAT-RXN.n (rxn37953): 2-Phospho-D-glycerate <=> H2O + Phosphoenolpyruvate. EC 4.2.1.11; dG'0 -0.8 +/- 0.3 kcal/mol (openTECR); KEGG R00658; MetaCyc 2PGADEHYDRAT-RXN; BiGG ENO, ENO1, ENO2, ERR1_1, ERR1_2, ERR2; Rhea 10164, 10165, 10166, 10167; also called 14-3-2-protein; 2-Phospho-D-glucerate hydro-lyase; 2-Phospho-D-glycerate hydro-lyase; 2-phospho-D-glycerate hydro-lyase; obsolete duplicate of rxn00459, rxn17748, rxn30576, rxn33498, rxn35218, rxn37952
6-Phospho-D-gluconate hydro-lyase(2-dehydro-3-deoxy-6-phospho-D-gluconate-forming) (rxn01477): 6-Phospho-D-gluconate => H2O + 2-Keto-3-deoxy-6-phosphogluconate. EC 4.2.1.12; dG'0 -9.3 +/- 0.7 kcal/mol (eQuilibrator); KEGG R02036; MetaCyc PGLUCONDEHYDRAT-RXN; BiGG EDD, PGDHY; Rhea 17277, 17278, 17279, 17280; also called 6-Phospho-D-gluconate hydro-lyase; 6-phospho-D-gluconate hydro-lyase; 6-phospho-D-gluconate hydro-lyase (2-dehydro-3-deoxy-6-phospho-D-gluconate-forming); 6-phosphogluconate dehydrase
6-Phospho-D-gluconate hydro-lyase(2-dehydro-3-deoxy-6-phospho-D-gluconate-forming) (rxn15296): 6-Phospho-D-gluconate => H2O + 2-Dehydro-3-deoxy-D-galactonate 6-phosphate. EC 4.2.1.12; KEGG R02036
L-serine ammonia-lyase (rxn00165): L-Serine => NH3 + Pyruvate. EC 4.2.1.13, 4.3.1.17, 4.3.1.19; dG'0 -7.5 +/- 0.9 kcal/mol (Group contribution); KEGG R00220; MetaCyc 4.3.1.17-RXN; BiGG CHA1_2, SERD_L, SERD_Lr, SER_AL, YIL167W; Rhea 19169, 19170, 19171, 19172; also called L-hydroxyaminoacid dehydratase; L-serine ammonia-lyase (pyruvate-forming); L-serine deaminase; L-serine deaminase (rev)
L-serine deaminase (rxn30061): L-Serine => NH3 + Pyruvate. EC 4.2.1.13, 4.3.1.17, 4.3.1.19; dG'0 -7.5 +/- 0.9 kcal/mol (Group contribution); KEGG R00220; MetaCyc 4.3.1.17-RXN; BiGG CHA1_2, SERD_L, SERD_Lr, SER_AL, YIL167W; Rhea 19169, 19170, 19171, 19172; also called L-hydroxyaminoacid dehydratase; L-serine ammonia-lyase; L-serine ammonia-lyase (pyruvate-forming); L-serine deaminase (rev); obsolete duplicate of rxn00165, rxn32961, rxn35215
L-serine ammonia-lyase (rxn32961): L-Serine => NH3 + Pyruvate. EC 4.2.1.13, 4.3.1.17, 4.3.1.19; dG'0 -7.5 +/- 0.9 kcal/mol (Group contribution); KEGG R00220; MetaCyc 4.3.1.17-RXN; BiGG CHA1_2, SERD_L, SERD_Lr, SER_AL, YIL167W; Rhea 19169, 19170, 19171, 19172; also called L-hydroxyaminoacid dehydratase; L-serine ammonia-lyase (pyruvate-forming); L-serine deaminase; L-serine deaminase (rev); obsolete duplicate of rxn00165, rxn30061, rxn35215
threonine ammonia-lyase (serine) (rxn35215): L-Serine => NH3 + Pyruvate. EC 4.2.1.13, 4.3.1.17, 4.3.1.19; dG'0 -7.5 +/- 0.9 kcal/mol (Group contribution); KEGG R00220; MetaCyc 4.3.1.17-RXN; BiGG CHA1_2, SERD_L, SERD_Lr, SER_AL, YIL167W; Rhea 19169, 19170, 19171, 19172; also called L-hydroxyaminoacid dehydratase; L-serine ammonia-lyase; L-serine ammonia-lyase (pyruvate-forming); L-serine deaminase; obsolete duplicate of rxn00165, rxn30061, rxn32961
3-Hydroxyisopentyl-CoA hydro-lyase (rxn02888): 3-Hydroxyisovaleryl-CoA <=> H2O + Dimethylacryloyl-CoA. EC 4.2.1.17; dG'0 1.6 +/- 0.5 kcal/mol (eQuilibrator); KEGG R04137; Rhea 31079, 31080, 31081, 31082; also called 3-hydroxyisovaleryl-CoA hydro-lyase; enoyl-coa hydratase, 3-Hydroxyisovaleryl-CoA forming
(S)-3-Hydroxydodecanoyl-CoA hydro-lyase (rxn02911): (S)-3-Hydroxydodecanoyl-CoA <=> H2O + (2E)-Dodecenoyl-CoA. EC 4.2.1.17, 4.2.1.74; dG'0 0.6 +/- 0.4 kcal/mol (eQuilibrator); KEGG R04170; MetaCyc RXN-20675; BiGG ECOAH5, ECOAH5p; Rhea 31075, 31076, 31077, 31078; also called 3-hydroxyacyl-CoA dehydratase (3-hydroxydodecanoyl-CoA); enoyl-CoA hydratase (C12:0); enoyl-coa hydratase (c12:0)
(2S,3S)-3-Hydroxy-2-methylbutanoyl-CoA hydro-liase (rxn02934): 2-methyl-3-hydroxy-butyryl-CoA <=> H2O + Tiglyl-CoA. EC 4.2.1.17; dG'0 -0.2 +/- 0.5 kcal/mol (eQuilibrator); KEGG R04204; MetaCyc TIGLYLCOA-HYDROXY-RXN; BiGG ECOAH9, ECOAH9ir; Rhea 31119, 31120, 31121, 31122; also called 2-Methylprop-2-enoyl-CoA (2-Methylbut-2-enoyl-CoA); Enoyl hydrase; Enoyl-CoA hydratase; Enoyl-CoA-hydratase-1